RHEA:66800: miltiradiene + 2 reduced [NADPH--hemoprotein reductase] + 2 O2 = miltiradien-20-al + 2 oxidized [NADPH--hemoprotein reductase] + 3 H2O + 2 H(+)

Left side:
- miltiradiene: CHEBI:65037; formula C20H32, charge 0; SMILES CC(C)C1=CCC2=C(CC[C@H]3C(C)(C)CCC[C@]23C)C1
- 2 x reduced [NADPH--hemoprotein reductase]: GENERIC:11964; reactive part FMNH2 (CHEBI:57618)
- 2 x O2 [dioxygen]: CHEBI:15379; formula O2, charge 0; SMILES O=O
Right side:
- miltiradien-20-al: CHEBI:167488; formula C20H30O, charge 0; SMILES CC(C)C1=CCC2=C(CC[C@H]3C(C)(C)CCC[C@]23C=O)C1
- 2 x oxidized [NADPH--hemoprotein reductase]: GENERIC:11965; reactive part FMN (CHEBI:58210)
- 2 x H(+) [hydron]: CHEBI:15378; formula H, charge 1; SMILES [H+]
- 3 x H2O [water]: CHEBI:15377; formula H2O, charge 0; SMILES O
Reaction SMILES (left to right): [H][C@@]12CCC3=C(C/C=C(/C(C)C)C3)[C@@]1(C)CCCC2(C)C.CC1=C(C)C=C2C(=C1)NC1=C(NC(=O)NC1=O)N2C[C@H](O)[C@H](O)[C@H](O)COP(=O)([O-])[O-].CC1=C(C)C=C2C(=C1)NC1=C(NC(=O)NC1=O)N2C[C@H](O)[C@H](O)[C@H](O)COP(=O)([O-])[O-].O=O.O=O>>[H][C@@]12CCC3=C(C/C=C(/C(C)C)C3)[C@@]1(C=O)CCCC2(C)C.CC1=C(C)C=C2C(=C1)/N=C1/C(=O)[N-]C(=O)N=C1N2C[C@H](O)[C@H](O)[C@H](O)COP(=O)([O-])[O-].CC1=C(C)C=C2C(=C1)/N=C1/C(=O)[N-]C(=O)N=C1N2C[C@H](O)[C@H](O)[C@H](O)COP(=O)([O-])[O-].[H]O[H].[H]O[H].[H]O[H].[H+].[H+]
Status: approved, chemically balanced.

Enzymes curated in Swiss-Prot (4 proteins, 3 organisms):
- Salvia fruticosa (Greek sage): CYP76AK6, Carnosic acid synthase (A0A1D8QMD1; physiological direction left-to-right; experimental; PMID:27703160)
- Salvia rosmarinus (Rosemary) (Rosmarinus officinalis): CYP76AK7, Carnosic acid synthase (A0A1D8QMD2; physiological direction left-to-right; experimental; PMID:27703160); CYP76AK8, Carnosic acid synthase (A0A1D8QMG4; physiological direction left-to-right; experimental; PMID:27703160)
- Salvia pomifera (Apple sage): CYP76AK6, Carnosic acid synthase (A0A0S1TPC7; physiological direction left-to-right; by similarity)

Literature: PMID:27703160
